Enzyme: streptogrisin A
EC 3.4.21.80
Class: Hydrolases > Acting on peptide bonds (peptidases) > Serine endopeptidases
Also called: Streptomyces griseus protease A; protease A; proteinase A; Streptomyces griseus proteinase A; Streptomyces griseus serine proteinase 3; Streptomyces griseus serine proteinase A

[Reaction]
- Hydrolysis of proteins with specificity similar to chymotrypsin

[Comment]
- From Streptomyces griseus. A component of Pronase, in family S1 (trypsin family). Not inhibited by Tos-Phe-CH2Cl or ovomucoid

[Orthologs]
- streptogrisin A (sprA, K18544)

[History]
- EC 3.4.21.80 created 1993

[References]
- Johnson P and Smillie LB. The disulfide bridge sequences of a serine protease of wide specificity from Streptomyces griseus. Can J Biochem 49:548-62 (1971) PMID:5575653
- Sielecki AR et al. Protein structure refinement: Streptomyces griseus serine protease A at 1.8 A resolution. J Mol Biol 134:781-804 (1979) PMID:119870
- James MN et al. Structures of product and inhibitor complexes of Streptomyces griseus protease A at 1.8 A resolution. A model for serine protease catalysis. J Mol Biol 144:43-88 (1980) PMID:6783761
- Delbaere LT and Brayer GD. The 1.8 A structure of the complex between chymostatin and Streptomyces griseus protease A. A model for serine protease catalytic tetrahedral intermediates. J Mol Biol 183:89-103 (1985) PMID:3892018
- Henderson G et al. Characterization and structure of genes for proteases A and B from Streptomyces griseus. J Bacteriol 169:3778-84 (1987) PMID:3112129
